Relations of Homo sapiens PYGM in Recon X, through Pathway Commons
The pairs below are inferred automatically from reactions and complexes. Any citations are for those, not for the pair itself.

PYGM catalyses a step that follows the step catalysed by ATP6V0A1 [PMID 2667896, 3346228, 10224039, 10949035, 12628346, 17662945]; ATP6V0A2 [PMID 2667896, 3346228, 10224039, 10949035, 12628346, 17662945]; ATP6V0A4 [PMID 2667896, 3346228, 10224039, 10949035, 12628346, 17662945]; ATP6V0B [PMID 2667896, 3346228, 10224039, 10949035, 12628346, 17662945]; ATP6V0C [PMID 2667896, 3346228, 10224039, 10949035, 12628346, 17662945]; ATP6V0D1 [PMID 2667896, 3346228, 10224039, 10949035, 12628346, 17662945]; ATP6V0D2 [PMID 2667896, 3346228, 10224039, 10949035, 12628346, 17662945]; ATP6V0E1 [PMID 2667896, 3346228, 10224039, 10949035, 12628346, 17662945]; ATP6V1A [PMID 2667896, 3346228, 10224039, 10949035, 12628346, 17662945]; ATP6V1B1 [PMID 2667896, 3346228, 10224039, 10949035, 12628346, 17662945]; ATP6V1B2 [PMID 2667896, 3346228, 10224039, 10949035, 12628346, 17662945]; ATP6V1C1 [PMID 2667896, 3346228, 10224039, 10949035, 12628346, 17662945]; ATP6V1C2 [PMID 2667896, 3346228, 10224039, 10949035, 12628346, 17662945]; ATP6V1D [PMID 2667896, 3346228, 10224039, 10949035, 12628346, 17662945]; ATP6V1E1 [PMID 2667896, 3346228, 10224039, 10949035, 12628346, 17662945]; ATP6V1E2 [PMID 2667896, 3346228, 10224039, 10949035, 12628346, 17662945]; ATP6V1F [PMID 2667896, 3346228, 10224039, 10949035, 12628346, 17662945]; ATP6V1G1 [PMID 2667896, 3346228, 10224039, 10949035, 12628346, 17662945]; ATP6V1G2 [PMID 2667896, 3346228, 10224039, 10949035, 12628346, 17662945]; ATP6V1G3 [PMID 2667896, 3346228, 10224039, 10949035, 12628346, 17662945]; ATP6V1H [PMID 2667896, 3346228, 10224039, 10949035, 12628346, 17662945]; PPA1 [PMID 656444, 2667896, 3346228, 3466902, 4130389, 6022858 and 6 more]; SLC25A20 [PMID 3346228, 8691743]; TCIRG1 [PMID 2667896, 3346228, 10224039, 10949035, 12628346, 17662945].
PYGM catalyses a step that precedes the step catalysed by ACO1 [PMID 3346228, 7061426, 7150652, 8717435, 16906315]; ACO2 [PMID 3346228, 7061426, 7150652, 8717435, 16906315]; ACSL1 [PMID 3346228, 7061426, 7150652, 8717435, 16906315]; ACSL3 [PMID 3346228, 7061426, 7150652, 8717435, 16906315]; ACSL4 [PMID 3346228, 7061426, 7150652, 8717435, 16906315]; ACSL5 [PMID 3346228, 7061426, 7150652, 8717435, 16906315]; AKR1A1 [PMID 3346228, 9823300, 12071861]; AKR1B1 [PMID 3346228, 9823300, 12071861]; AKR7A2 [PMID 3346228, 9823300, 12071861]; GYG1 [PMID 3346228, 8602861, 9857012, 15238248]; GYG2 [PMID 3346228, 8602861, 9857012, 15238248]; GYS1 [PMID 3346228, 8602861, 9857012, 15238248]; GYS2 [PMID 3346228, 8602861, 9857012, 15238248]; HK1 [PMID 3346228]; HK2 [PMID 3346228]; HK3 [PMID 3346228]; HKDC1 [PMID 3346228]; PGM1 [PMID 2533352, 3346228, 3466902, 4829444]; PGM2 [PMID 2533352, 3346228, 3466902, 4829444]; SLC27A2 [PMID 3346228, 7061426, 7150652, 8717435, 16906315]; SLC2A1 [PMID 1701966, 2182619, 2656669, 3103217, 3170580, 3346228 and 25 more]; SLC2A10 [PMID 1701966, 2182619, 2656669, 3103217, 3170580, 3346228 and 24 more]; SLC2A11 [PMID 1701966, 2182619, 2656669, 3103217, 3170580, 3346228 and 24 more]; SLC2A12 [PMID 1701966, 2182619, 2656669, 3103217, 3170580, 3346228 and 24 more]; SLC2A14 [PMID 1701966, 2182619, 2656669, 3103217, 3170580, 3346228 and 24 more].
PYGM catalyses a step that precedes the step catalysed by SLC2A2 [PMID 1701966, 2182619, 2656669, 3103217, 3170580, 3346228 and 24 more]; SLC2A3 [PMID 1701966, 2182619, 2656669, 3103217, 3170580, 3346228 and 24 more]; SLC2A4 [PMID 1701966, 2182619, 2656669, 3103217, 3170580, 3346228 and 24 more]; SLC2A6 [PMID 1701966, 2182619, 2656669, 3103217, 3170580, 3346228 and 24 more]; SLC2A7 [PMID 1701966, 2182619, 2656669, 3103217, 3170580, 3346228 and 24 more]; SLC2A8 [PMID 1701966, 2182619, 2656669, 3103217, 3170580, 3346228 and 24 more]; SLC2A9 [PMID 1701966, 2182619, 2656669, 3103217, 3170580, 3346228 and 24 more]; SLC5A1 [PMID 2490366, 3346228, 8063771, 11024018, 11034615, 12748858]; SLC5A10 [PMID 1372904, 1415574, 3346228, 7537337, 7789985, 8282810 and 4 more]; SLC5A12 [PMID 1372904, 1415574, 3346228, 7537337, 7789985, 8282810 and 4 more]; SLC5A2 [PMID 1372904, 1415574, 3346228, 7537337, 7789985, 8282810 and 4 more]; SLC5A3 [PMID 1372904, 1415574, 3346228, 7537337, 7789985, 8282810 and 4 more]; SLC5A9 [PMID 1372904, 1415574, 3346228, 7537337, 7789985, 8282810 and 4 more]; UGP2 [PMID 2667896, 3346228, 3466902, 5348606, 5427280, 8631325 and 2 more].
PYGM controls consumption of hydrogenphosphate [PMID 2667896, 3346228, 3466902, 10949035].
PYGM controls production of D-glucopyranose [PMID 3346228]; alpha-D-glucose 1-phosphate(2-) [PMID 3346228, 3466902].